MNXR184055: reaction in the MetaNetX namespace

Reaction: 2 H(+) + m-xylene + 2 Reduced-ferredoxins + O2 = 3-methylbenzyl alcohol + 2 Oxidized-ferredoxins + H2O
Mass and charge balanced.
Compounds:
- H(+) (MNXM1; mnx:PROTON), H, charge 1, SMILES [H+]
- m-xylene (MNXM3300; chebi:28488), C8H10, charge 0, SMILES CC1=CC=CC(C)=C1
- Reduced-ferredoxins (MNXM681091; seedM:cpd28082), Fe2S2*8, charge 5, SMILES [*][*][Fe+2]1([*][*])S[Fe+3]([*][*])([*][*])S1
- O2 (MNXM735438; chebi:15379), O2, charge 0, SMILES O=O
- 3-methylbenzyl alcohol (MNXM3486; chebi:27995), C8H10O, charge 0, SMILES CC1=CC=CC(CO)=C1
- Oxidized-ferredoxins (MNXM588581; seedM:cpd27757), Fe2S2*8, charge 6, SMILES [*][*][Fe+3]1([*][*])S[Fe+3]([*][*])([*][*])S1
- H2O (WATER; mnx:WATER), H2O, charge 0, SMILES [H]O[H]

The same reaction in each source database:
- ModelSEED rxn41439: O2 + 2 H+ + m-Xylene + 2 Reduced-ferredoxins = H2O + 3-methylbenzylalcohol + 2 Oxidized-ferredoxins
